Organism: Chlorobium phaeobacteroides (strain BS1)

Sub-pathway: UMP from orotate
Step 1 of 2: Orotate phosphoribosyltransferase, gene pyrE (Cphamn1_2430), UniProt B3EPT5, EC 2.4.2.10
  orotidine 5'-phosphate + diphosphate = orotate + 5-phospho-alpha-D-ribose 1-diphosphate [RHEA:10380]
  Cofactors: Mg(2+)
  Function: Catalyzes the transfer of a ribosyl phosphate group from 5-phosphoribose 1-diphosphate to orotate, leading to the formation of orotidine monophosphate (OMP).
  Evidence for the pathway: by sequence model

Pathway: UMP biosynthesis via de novo pathway (pyrimidine metabolism) in Chlorobium phaeobacteroides (strain BS1).
